Cflar: innate immunity interactions
Curated in InnateDB. Organism: Mus musculus.

Cflar physically associates with Nlrp3 (physical association). anti bait coimmunoprecipitation, macrophage, bone marrow, PMID 24270411